Dimethylmaleic acid (cpd00684) in ModelSEED biochemistry

formula C6H6O4, charge -2, mass 142.0; SMILES C/C(C(=O)[O-])=C(\C)C(=O)[O-]; InChIKey CGBYBGVMDAPUIH-ARJAWSKDSA-L

Synonyms: (2Z)-2,3-dimethylbut-2-enedioate; 2,3-Dimethylmaleate; 2,3-dimethylmaleate; 2,3-dimethylmaleic acid; Dimethylmaleate; dimethylmaleate

KEGG C00922; MetaCyc DIMETHYLMAL-CPD; ChEBI 17081

Formed in:
- 2,3-Dimethylmalate <=> H2O + Dimethylmaleic acid (rxn02202, EC 4.2.1.85)
- (2R,3S)-2,3-Dimethylmalate <=> H2O + Dimethylmaleic acid (rxn02203)
- Methylitaconate <=> Dimethylmaleic acid (rxn02204, EC 5.3.3.6)